Kinetic measurements of one enzymatic reaction
Mycoplasma mycoides: deoxyadenosine kinase (EC 2.7.1.76), dGUOK (Q93IG4). Source: Novel deoxynucleoside-phosphorylating enzymes in mycoplasmas: evidence for efficient utilization of deoxynucleosides (PMID 11737647).
  forward direction; cofactor Mg2+; rate law Michaelis-Menten; recombinant; pH 7.4, 37 °C; kcat/Km(UTP) 2000 M^-1 s^-1, concentration(Deoxyadenosine) 0.00025 M, concentration(UTP) 2e-06 to 0.001 M, Vmax 1.495e-05 ± 3.5e-07 mol s^-1 g^-1, kcat 0.36 s^-1, Km(UTP) 0.000176 ± 1.2e-05 M, concentration(Mg2+) 0.001 M
Mycoplasma mycoides: deoxyadenosine kinase (EC 2.7.1.76), dGUOK (Q93IG4). Source: Kinetic mechanism of deoxyadenosine kinase from Mycoplasma determined by surface plasmon resonance technology (PMID 16401080).
  forward direction; cofactor Mg2+; rate law Michaelis-Menten; recombinant; pH 7.4, 22 °C; Km(UTP) 0.000135 ± 2.6e-05 M, concentration(Mg2+) 0.002 M, concentration(unknown compound) 0.02 mg/ml, concentration(Deoxyadenosine) 0.001 M, concentration(UTP) 5e-06 to 0.002 M

Reaction: UTP + Deoxyadenosine <-> dAMP + UDP (SABIO-RK)